2-deoxy-D-ribose 1-phosphate degradation in Escherichia coli O8 (strain IAI1)

Class: Carbohydrate degradation

Sub-pathway: D-glyceraldehyde 3-phosphate and acetaldehyde from 2-deoxy-alpha-D-ribose 1-phosphate
Step 1 of 2: Phosphopentomutase, gene deoB (ECIAI1_4606), UniProt B7LXU5, EC 5.4.2.7
  2-deoxy-alpha-D-ribose 1-phosphate = 2-deoxy-D-ribose 5-phosphate [RHEA:27658]
  alpha-D-ribose 1-phosphate = D-ribose 5-phosphate [RHEA:18793]
  Cofactors: Mn(2+)
  Location: Cytoplasm
  Function: Isomerase that catalyzes the conversion of deoxy-ribose 1-phosphate (dRib-1-P) and ribose 1-phosphate (Rib-1-P) to deoxy-ribose 5-phosphate (dRib-5-P) and ribose 5-phosphate (Rib-5-P), respectively.
  Evidence for the pathway: by sequence model
Step 2 of 2: Deoxyribose-phosphate aldolase, gene deoC (ECIAI1_4604), UniProt B7LXU3, EC 4.1.2.4
  2-deoxy-D-ribose 5-phosphate = D-glyceraldehyde 3-phosphate + acetaldehyde [RHEA:12821]
  Location: Cytoplasm
  Function: Catalyzes a reversible aldol reaction between acetaldehyde and D-glyceraldehyde 3-phosphate to generate 2-deoxy-D-ribose 5-phosphate.
  Evidence for the pathway: by sequence model
